Pathway figure: A) Diagram of the preparatory and pay-off phases in glycolysis
Paper: The micro-architecture of the cerebral cortex: Functional neuroimaging models and metabolism. Jorge J. Riera, et al. Neuroimage. ;40(4):1436-1459. PMC4348032, F1

Caption: A) Diagram of the preparatory and pay-off phases in glycolysis. The preparatory phase comprises four steps: a first phosphorylation [enzyme (HK), substrates (Glc, ATP), products (G6P, ADP), comments (a-it is the control point G-1, b-HK isozymes have direct access to mitochondrial ATP through specific binding to porins)], an isomerase reaction [enzyme (PGI), substrate (G6P), product (F6P), comment (it is a reversible and not normally favorable reaction driven by the concentration of F6P)], a second phosphorylation [enzyme (PFK-1), substrates (F6P, ATP), products (F1,6BP, ADP), comments (a-it is the control point G-2, the most important in glycolysis, b-during gluconeogenesis, a pathway crucial in developing brain, the reverse conversion must be performed by fructose 1,6 bisphosphatase)], an aldol reaction [enzyme (ALDO), substrate (F1,6BP), products (DHAP, GADP), comment (DHAP and GADP are rapidly and reversibly interconverted by TPI, a step essential to produce energy efficiently)]. The pay-off phase comprises five steps: a redox reaction [enzyme (GAPDH), substrates (GADP, NAD+, Pi), products (1,3BPG, NADH, H+), comment (the highly exergonic oxidation of GADP drives the endergonic transferring of Pi to an intermediate to finally form 1,3BPG, a product with high phosphoryl-transfer potential)], a first substrate-level phosphorylation [enzyme (PGK), substrates (1,3BPG, ADP), products (3PG, ATP), comment (it is the break-even point in glycolysis)], a mutase reaction [enzyme (PGAM), substrate (3PG), product (2PG), comment (a mutase does not change the oxidation state of the carbons in the compound)], a hydration [enzyme (ENO), substrates (2PG), product (PEP, H2O), comment (there are several enolase isozymes in humans)], a second substrate-level phosphorylation [enzyme (PK), substrates (PEP, ADP), products (Pyr, ATP), comment (it is the control point G-3)]. The negative and positive allosteric effectors are highlighted in blue and orange, respectively. B) The glycogen shunt hypothesis. Glycogenesis: The PGM, an isomerase, synthezises glucose-1-phosphate from G6P. The enzyme GS is responsible for the synthesis of glycogen polymers. This pathway utilizes UDP-glucose as the activated Glc donor. Glycogenolysis: Phosphorolysis by enzyme GP is the cleaving away of a bond by orthophosphate, and thus degradation of glycogen polymers to glucose-1-phosphate; which can then be isomerized to G6P by PGM iso-energetically. Abbreviations: ALDO → fructose 1,6 bisphosphate aldolase, DHAP → dihydroxyacetone phosphate, TPI → triose-phosphate isomerase, GAPDH → glyceraldehyde phosphate dehydrogenase, NAD+ → nicotinamide adenine dinucleotide (oxidized form), 1,3BPG → 1,3-bisphosphoglycerate, 3PG → 3-phosphoglycerate, 2PG → 2-phosphoglycerate, PGAM → phosphoglycerate mutase, ENO → enolase.
